RPN2: innate immunity interactions
Curated in InnateDB. Organism: Homo sapiens.

ADRB2 physically associates with RPN2 (physical association). coimmunoprecipitation, epithelial cell, embryonic kidney cell line, PMID 23798571